References for The P2 Holin (P2 Holin) Family (TC 1.E.3)
========================================================

To, K.H., J. Dewey, J. Weaver, T. Park, and R. Young. (2013). Functional analysis of a class I holin, P2 Y. J. Bacteriol. 195: 1346-1355.